NFKB2 (Homo sapiens): relations recorded in PhosphoSitePlus

NFKB2 has its phosphorylation controlled by CHUK [PMID 11239468, 11687592, 15140882, 15310758, 18617892, 22388891 and 5 more]; GSK3B [PMID 20513428, 21712546, 22388891, 22424773, 22864569, 23312004 and 4 more]; MAP3K14 [PMID 11239468, 11687592, 15140882, 15310758, 18617892, 22388891 and 2 more].
NFKB2 has its state changed by CHUK [PMID 10713156, 10723127, 10772955, 11239468, 11483504, 11687592 and 22 more]; MAP3K14 [PMID 10713156, 10772955, 11239468, 11483504, 11687592, 14676825 and 8 more].